SDR16C6P (Homo sapiens): relations recorded in Comparative Toxicogenomics Database

SDR16C6P is affected by benzo[a]pyrene [PMID 27901495]; rotenone [PMID 29955902]; valproic acid [PMID 29154799].